Organism: Shigella boydii serotype 18 (strain CDC 3083-94 / BS512)

Sub-pathway: protein N(6)-(lipoyl)lysine from lipoate
Step 1 of 2: Lipoate-protein ligase A, gene lplA (SbBS512_E4933), UniProt B2TZR8, EC 6.3.1.20
  L-lysyl-[lipoyl-carrier protein] + (R)-lipoate + ATP = N(6)-[(R)-lipoyl]-L-lysyl-[lipoyl-carrier protein] + AMP + diphosphate + H(+) [RHEA:49288]
  Location: Cytoplasm
  Function: Catalyzes both the ATP-dependent activation of exogenously supplied lipoate to lipoyl-AMP and the transfer of the activated lipoyl onto the lipoyl domains of lipoate-dependent enzymes.
  Evidence for the pathway: by sequence model
Step 2 of 2: Lipoate-protein ligase A, gene lplA (SbBS512_E4933), UniProt B2TZR8, EC 6.3.1.20
  L-lysyl-[lipoyl-carrier protein] + (R)-lipoate + ATP = N(6)-[(R)-lipoyl]-L-lysyl-[lipoyl-carrier protein] + AMP + diphosphate + H(+) [RHEA:49288]
  Location: Cytoplasm
  Function: Catalyzes both the ATP-dependent activation of exogenously supplied lipoate to lipoyl-AMP and the transfer of the activated lipoyl onto the lipoyl domains of lipoate-dependent enzymes.
  Evidence for the pathway: by sequence model

Pathway: protein lipoylation via exogenous pathway (protein modification) in Shigella boydii serotype 18 (strain CDC 3083-94 / BS512).
